zaragozic acid A biosynthetic gene cluster (FunBGCs FBGC00522)

Organism: Curvularia lunata ATCC 74067
Core enzymes: HR-PKS, HR-PKS

Genes, in cluster order
- clz2 (AXF50653.1): polyketide synthase Clz2
- clz3 (AXF50654.1): copper dependent oxygenase Clz3
- clz4 (AXF50656.1): major facilitator superfamily transporter Clz4
- clz5 (AXF50648.1): short-chain dehydrogenase/reductase Clz5
- clz6 (AXF50655.1): acyltransferase Clz6
- clz7 (AXF50649.1): transcription factor Clz7
- clz8 (AXF50650.1): hypothetical protein Clz8
- clz9 (AXF50651.1): major facilitator superfamily transporter Clz9
- clz10 (AXF50657.1): phenylalanine ammonia-lyase Clz10
- clz11: esterase Clz11
- clz12: CoA ligase Clz12
- clz13 (AXF50658.1): hydrolase Clz13
- clz14: polyketide synthase Clz14
- clz15 (AXF50659.1): 2OG-Fe(II)-dependent dioxygenase Clz15
- clz16 (AXF50660.1): 2OG-Fe(II)-dependent dioxygenase Clz16
- clz17: citrate synthase Clz17
- clz18 (AXF50661.1): acyltransferase Clz18
- clz19 (AXF50662.1): major facilitator superfamily transporter Clz19
- clz20 (AXF50663.1): squalene synthase Clz20

References: PMID 28605916, doi:10.1021/acs.orglett.7b01534